Candidate Homo sapiens genes, from OCR of the figure and alias matching: TLR7, TLR3, MAVS, MT-TA, EIF2A, RNASEL

Caption: m6A modification participates in innate immunity via regulating the recognitions of unmodified transcribed RNA (tRNA), invading pathogens, exogenous RNAs, and aberrant endogenous double-stranded RNA (dsRNA). (A) m6A-modified tRNA reduces or eliminates the TLR3, TLR7, or TLR8 activation in monocyte-derived DCs (MDDCs). (B) m6A-methylation favors virion RNA escaping from the innate immunity recognitions in Huh7 cells and A549 cells. (C) Exogenous circRNAs, which lack m6A modifications, can be recognized by RIG-I signaling pathway in Hela cells. (D) Aberrant endogenous dsRNA in hematopoietic stem cells, which is formed by loss of m6A addition in ssRNA, can be recognized by RIG-I as foreign dsRNA and subsequently trigger a deleterious innate immune response. TLR3, Toll-like receptor 3; TLR7, Toll-like receptor 7; TLR8, Toll-like receptor 8; tRNA, transcribed RNA; RIG-I, retinoic acid-inducible gene I; MAVS, mitochondrial antiviral signaling protein; IRF3, interferon regulatory transcription factor 3; ssRNA, single-stranded RNA; dsRNA, double-stranded RNA; OAS, 2',5'-oligoadenylate synthetase gene; PKR, protein kinase R.
Paper: Emerging Perspectives of RNA N6-methyladenosine (m6A) Modification on Immunity and Autoimmune Diseases. Lipeng Tang, et al. Front Immunol. 2021;12:630358. PMC7973041, Figure 3
Pathway figure: m6A modification participates in innate immunity via regulating the recognitions of unmodified transcribed RNA (tRNA), invading pathogens, exogenous RNAs, and aberrant endogenous double-stranded RNA (dsRNA)
